Reaction: dihydrophaseic acid = phaseic acid
Not balanced or not checked.

The same reaction in each source database:
- ModelSEED: 2 H+ + Phaseic acid = Dihydrophaseic acid

Names: R07577

Source identifiers: ModelSEED rxn07408
MetaNetX MNXR149998
